heptadecanoyl-ACP (n-C17:0ACP) (cpd17018) in ModelSEED biochemistry

formula C17H33OX, charge 0, mass 254.0

Formed in:
- ATP + ACP + heptadecanoate (n-C17:0) <=> PPi + AMP + heptadecanoyl-ACP (n-C17:0ACP) (rxn13657, EC 6.2.1.20)
- 12 NADPH + 12 H+ + 6 Malonyl-acyl-carrierprotein- + Fatty Acid (n-C5:0 ACP) <=> 6 H2O + 12 NADP + 6 CO2 + 6 ACP + heptadecanoyl-ACP (n-C17:0ACP) (rxn13673, EC 2.3.1.41)
Consumed in:
- Glycerol-3-phosphate + 0.25 Octadecenoyl-ACP + 0.38 Hexadecenoyl-ACP + 0.02 Octadecanoyl-ACP + 0.13 Palmitoyl-ACP + 0.13 Iso-C17:0 ACP + 0.07 Iso-C13:0 ACP + 0.12 Iso-C14:0 ACP + 0.33 iso-C15:0 ACP + 0.15 Iso-C16:0 ACP + 0.03 heptadecanoyl-ACP (n-C17:0ACP) + 0.25 heptadecenoyl ACP (C17:1ACP) + 0.02 pentadecanoyl-ACP (n-C15:0ACP) + 0.12 pentadecenoyl-ACP (C15:1ACP) <=> 1,2-diacyl-sn-glycerol 3-phosphate + 2 ACP (rxn13736)